Compound: Dinoseb
KEGG compound C14302
Also called: 2,4-Dinitro-6-(1-methylpropyl)phenol

Properties:
Formula: C10H12N2O5
Exact mass: 240.0746
Mol weight: 240.21

Classification:
Pesticides > Obsolete pesticides > Herbicides > Nitrophenol herbicides

Cross-references:
CAS: 88-85-7
PubChem: 17395302
ChEBI: 34719
J-GLOBAL: J3.909H
